TLR signaling and the endogenous DAMP pathway in systemic JIA and AOSD
Roles of Interactions Between Toll-Like Receptors and Their Endogenous Ligands in the Pathogenesis of Systemic Juvenile Idiopathic Arthritis and Adult-Onset Still’s Disease. Ju-Yang Jung, et al. Front Immunol. 2020;11:583513. PMC7674197, F1

Overview of TLR signaling and the endogenous DAMP pathway in systemic JIA and AOSD. Regarding the role of TLR and its ligands in the pathogenesis of systemic JIA and AOSD, current evidence suggests that endogenous ligands, such as S100A8, S100A9, and S100A8/A9, and HMGB1, interact with and stimulate the TLR4 pathway. Activated TLR4 and TLR7 induce NLRP3 inflammasome activation and the secretion of IL-1β in systemic JIA and AOSD.

Possible Homo sapiens genes, matched automatically to the figure's text: HMGB1, S100A8, S100A9, IL1B, TLR4, MYD88, IRAK4, IRAK2, IRAK1, NLRP3, TRAF6, TLR7
